MNXR153058: ATP synthase

Reaction: 3 PMF (MNXM01) [side 1] + H(+) (MNXM1) [side 2] + ADP (MNXM40333) [side 2] + phosphate (MNXM9) [side 2] = 3 PMF (MNXM01) [side 2] + ATP (MNXM3) [side 2] + H2O (WATER) [side 1]
Mass and charge balanced. Transport between compartments.
Compounds:
- PMF (MNXM01; mnx:PMF), H, charge 1, SMILES [H+]
- H(+) (MNXM1; mnx:PROTON), H, charge 1, SMILES [H+]
- ADP (MNXM40333; chebi:456216), C10H12N5O10P2, charge -3, SMILES NC1=NC=NC2=C1N=CN2[C@@H]1O[C@H](COP(=O)([O-])OP(=O)([O-])[O-])[C@@H](O)[C@H]1O
- phosphate (MNXM9; chebi:43474), HO4P, charge -2, SMILES [H]OP(=O)([O-])[O-]
- ATP (MNXM3; chebi:30616), C10H12N5O13P3, charge -4, SMILES NC1=NC=NC2=C1N=CN2[C@@H]1O[C@H](COP(=O)([O-])OP(=O)([O-])OP(=O)([O-])[O-])[C@@H](O)[C@H]1O
- H2O (WATER; mnx:WATER), H2O, charge 0, SMILES [H]O[H]
EC numbers: 3.6.3.14 (Transferred entry: 7.1.2.2)

The same reaction in each source database:
- BiGG ATPSh (ATP synthase): H2O H2O [u] + ATP C10H12N5O13P3 [chloroplast] + 3 H+ [chloroplast] = 4 H+ [u] + ADP C10H12N5O10P2 [chloroplast] + Phosphate [chloroplast]
